Pathway: thiamine diphosphate biosynthesis
Organism: Acidothermus cellulolyticus (strain ATCC 43068 / DSM 8971 / 11B)

Class: Cofactor biosynthesis

Sub-pathway: thiamine phosphate from 4-amino-2-methyl-5-diphosphomethylpyrimidine and 4-methyl-5-(2-phosphoethyl)-thiazole
Step 1 of 1: Thiamine-phosphate synthase, gene thiE (Acel_0990), UniProt A0LTK3, EC 2.5.1.3
  2-[(2R,5Z)-2-carboxy-4-methylthiazol-5(2H)-ylidene]ethyl phosphate + 4-amino-2-methyl-5-(diphosphooxymethyl)pyrimidine + 2 H(+) = thiamine phosphate + CO2 + diphosphate [RHEA:47844]
  2-(2-carboxy-4-methylthiazol-5-yl)ethyl phosphate + 4-amino-2-methyl-5-(diphosphooxymethyl)pyrimidine + 2 H(+) = thiamine phosphate + CO2 + diphosphate [RHEA:47848]
  4-methyl-5-(2-phosphooxyethyl)-thiazole + 4-amino-2-methyl-5-(diphosphooxymethyl)pyrimidine + H(+) = thiamine phosphate + diphosphate [RHEA:22328]
  Cofactors: Mg(2+)
  Evidence for the pathway: by sequence model
